Formation of membrane-bound convertase C3

Organism: Gallus gallus
Source: Reactome R-GGA-2132273

Parent pathway: Creation of alternative pathway C3 convertase

C3b, a product of the enzymatic action of C3 convertases on C3, is itself a constituent of the alternative pathway C3 convertase. It covalently binds to target cell membranes to initiate the formation of C3 convertase, which leads to a continuously cycling feedback loop.
References, PMID: 279011, 268620

Steps in order:

Step 1: C3b fragment binds to the target cell surface
C3b molecules are continuously deposited onto target surfaces. Deposition occurs through a covalent linkage between a thioester that is exposed upon C3 cleavage, and a hydroxyl or other nucleophilic group of glycoproteins on the target cell surface [Smiley ML & Friedman HA 1985; Lewis LA et al. 2008].
Equation: C3b fragment [extracellular region] + Cell-surface carbohydrates [plasma membrane] → cell surface bound C3b [plasma membrane]
Where:
  C3b fragment = complex of Complement C3b fragment alpha chain, Complement C3 beta chain
  cell surface bound C3b = complex of C3b fragment, Cell-surface carbohydrates
References, PMID: 17984207, 7532662, 2991604
Follows, from another pathway: Cleavage of C3 by surface-bound C3 convertases (in Complement Cascade); Cleavage of C3 by fluid-phase C3i:factor B (in Complement Cascade)
Followed by: step 2

Step 2: Complement factor B binds to surface-bound C3b fragment
Surface-bound C3b interacts with factor B which in turn is cleaved into two fragments, Ba and Bb. Ba is released, whereas Bb remains bound to C3b, forming a C3 convertase.
Equation: cell surface bound C3b [plasma membrane] + CFBL (Unknown) [extracellular region] → C3b:factor B [plasma membrane]
Positive regulators: Mg2+ [extracellular region]
Where:
  C3b:factor B = complex of cell surface bound C3b, CFBL (Unknown)
References, PMID: 2587932, 279011, 7532662
Followed by: step 3
Leads on, in another pathway, to: Factor H displaces Bb in Cb:Bb complex (in Regulation of complement cascades)

Step 3: Cleavage of surface-bound factor B
Human factor B is cleaved by factor D yielding a small fragment Ba and a surface-bound C3 convertase (C3b:Bb). Although an orthologue of human factor D is not identified in the chicken genome, published data demonstrates the presence of alternative complement pathway (ACP) activity in chicken [Otha H et al. 1983; Otha H et al. 1984; Laursen I & Koch C 1989; Mavrodis M et al. 1995; Koch C 1986]. This Reactome project annotates a hypothetical chicken factor D and describes cleavage of a factor B-like protease into an N-terminal Ba fragment of 37 kDa and a C-terminal Bb fragment of 60 kDa. These two fragments of chicken factor B-like protease were purified and characterized [Kjalke M et al. 1993].
Equation: C3b:factor B [plasma membrane] → C3b:Bb [plasma membrane] + factor Ba (Unknown) [extracellular region]
Catalysed by: complement factor D [extracellular region], serine-type endopeptidase activity (EC 3.4.21.-)
Where:
  C3b:Bb = complex of factor Bb (Unknown), cell surface bound C3b
References, PMID: 8409391, 6315584, 6430791, 2587932, 3646826, 7532662
Leads on, in another pathway, to: CREM (CREMP) binds to surface-bound C3b or C4b (in Regulation of complement cascades); Formation of alternate C5 convertase (in Complement Cascade); Cleavage of C3 by fluid-phase C3i:factor B (in Complement Cascade); CREG(CR1L) binds to surface-bound C3 convertases (in Regulation of complement cascades); Cleavage of C3 by surface-bound C3 convertases (in Complement Cascade)

Genes (2): C3, Unknown